hsa-miR-3663-5p
Homo sapiens, miRTarBase

Content: experimentally tested microRNA to target interactions; genes are those of the organism named

Weak evidence from HITS-CLIP, PMID 19536157 (9):
- C19orf47 (chromosome 19 open reading frame 47)
- KIF1C (kinesin family member 1C)
- LYRM7 (LYR motif containing 7)
- MOGAT1 (monoacylglycerol O-acyltransferase 1)
- NDUFV3 (NADH:ubiquinone oxidoreductase subunit V3)
- NEK8 (NIMA related kinase 8)
- SIRPB2 (signal regulatory protein beta 2)
- THRA (thyroid hormone receptor alpha)
- ZCCHC8 (zinc finger CCHC-type containing 8)

Weak evidence from HITS-CLIP, PMID 21572407 (3):
- CYB5B (cytochrome b5 type B)
- RFK (riboflavin kinase)
- TMEM184B (transmembrane protein 184B)

Weak evidence from HITS-CLIP, PMID 22927820 (1):
- NT5C2 (5'-nucleotidase, cytosolic II)

Weak evidence from HITS-CLIP, PMID 23313552 (27):
ABHD18, ARSK, BACE2, CCDC90B, CDK9, CORO7, CRCP, CYP27C1, DIPK2B, DNAJC10, FLYWCH2, HEATR5A, IYD, KBTBD6, KCNK6, LARS1, MAP4K2, NIP7, ORMDL2, RBM23, SUSD1, TNRC6B, TRAT1, TRPM7, TYRO3,
VMA12, ZNF70

Weak evidence from HITS-CLIP, PMID 23824327 (124):
- FBLIM1 (filamin binding LIM protein 1)
- TOMM40 (translocase of outer mitochondrial membrane 40)
- KIF1B (kinesin family member 1B)
- BCL2L15 (BCL2 like 15)
- EMP2 (epithelial membrane protein 2)
- SPPL3 (signal peptide peptidase like 3)
- POLR3A (RNA polymerase III subunit A)
- MAN2A2 (mannosidase alpha class 2A member 2)
- PDE6A (phosphodiesterase 6A)
- HYCC2 (hyccin PI4KA lipid kinase complex subunit 2)
- FXN (frataxin)
- C8orf44-SGK3 (C8orf44-SGK3 readthrough)
- MYADM (myeloid associated differentiation marker)
- HARBI1 (harbinger transposase derived 1)
- TRMT10C (tRNA methyltransferase 10C, mitochondrial RNase P subunit)
- UQCRB (ubiquinol-cytochrome c reductase binding protein)
- PRR13 (proline rich 13)
- TMIGD2 (transmembrane and immunoglobulin domain containing 2)
- PBOV1 (prostate and breast cancer overexpressed 1)
- UBA5 (ubiquitin like modifier activating enzyme 5)
- SCIMP (SLP adaptor and CSK interacting membrane protein)
- PARP2 (poly(ADP-ribose) polymerase 2)
- KIAA0586 (KIAA0586)
- RSBN1L (round spermatid basic protein 1 like)
- YME1L1 (YME1 like 1 ATPase)
- IDE (insulin degrading enzyme)
- SS18L1 (SS18L1 subunit of BAF chromatin remodeling complex)
- DEGS1 (delta 4-desaturase, sphingolipid 1)
- FAM153B (family with sequence similarity 153 member B)
- C15orf40 (chromosome 15 open reading frame 40)
- KCNN3 (potassium calcium-activated channel subfamily N member 3)
- ZNF34 (zinc finger protein 34)
- NPR1 (natriuretic peptide receptor 1)
- FAM9B (family with sequence similarity 9 member B)
- DCUN1D2 (defective in cullin neddylation 1 domain containing 2)
- MRPS10 (mitochondrial ribosomal protein S10)
- LIMD1 (LIM domain containing 1)
- FBXL2 (F-box and leucine rich repeat protein 2)
- KLB (klotho beta)
- ABL2 (ABL proto-oncogene 2, non-receptor tyrosine kinase)
- ATXN3 (ataxin 3)
- ANKRD36 (ankyrin repeat domain 36)
- TTPAL (alpha tocopherol transfer protein like)
- DENND6A (DENN domain containing 6A)
- OSTF1 (osteoclast stimulating factor 1)
- STOML1 (stomatin like 1)
- GRID1 (glutamate ionotropic receptor delta type subunit 1)
- SLC28A1 (solute carrier family 28 member 1)
- HAUS2 (HAUS augmin like complex subunit 2)
- MPV17L (MPV17 mitochondrial inner membrane protein like)
- MOB4 (MOB family member 4, phocein)
- SGTB (small glutamine rich tetratricopeptide repeat co-chaperone beta)
- SHE (Src homology 2 domain containing E)
- ZNF554 (zinc finger protein 554)
- ERVMER34-1 (endogenous retrovirus group MER34 member 1, envelope)
- TSPYL1 (TSPY like 1)
- CYCS (cytochrome c, somatic)
- ZNF724 (zinc finger protein 724)
- RNF19B (ring finger protein 19B)
- TLR6 (toll like receptor 6)
- NUP62 (nucleoporin 62)
- CWF19L1 (CWF19 like cell cycle control factor 1)
- MYO5A (myosin VA)
- NFKBID (NFKB inhibitor delta)
- LIPG (lipase G, endothelial type)
- PSMD1 (proteasome 26S subunit, non-ATPase 1)
- CYTIP (cytohesin 1 interacting protein)
- NPHP3 (nephrocystin 3)
- KLHDC8A (kelch domain containing 8A)
- TIMM10 (translocase of inner mitochondrial membrane 10)
- RHCG (Rh family C glycoprotein)
- GPR156 (G protein-coupled receptor 156)
- ZNF573 (zinc finger protein 573)
- WDR91 (WD repeat domain 91)
- NPHP1 (nephrocystin 1)
- ENSA (endosulfine alpha)
- FGFR1OP2 (FGFR1 oncogene partner 2)
- MIOX (myo-inositol oxygenase)
- PCBD2 (pterin-4 alpha-carbinolamine dehydratase 2)
- PHLDA3 (pleckstrin homology like domain family A member 3)
- SEC24D (SEC24 homolog D, COPII component)
- GCLM (glutamate-cysteine ligase modifier subunit)
- CHCHD5 (coiled-coil-helix-coiled-coil-helix domain containing 5)
- MMAB (metabolism of cobalamin associated B)
- RABGAP1L (RAB GTPase activating protein 1 like)
- SGK3 (serum/glucocorticoid regulated kinase family member 3)
- MED18 (mediator complex subunit 18)
- TMEM132B (transmembrane protein 132B)
- DDX19B (DEAD-box helicase 19B)
- ZNF576 (zinc finger protein 576)
- RBBP4 (RB binding protein 4, chromatin remodeling factor)
- IVD (isovaleryl-CoA dehydrogenase)
- WDR5B (WD repeat domain 5B)
- RPP14 (ribonuclease P/MRP subunit p14)
- SMCR8 (SMCR8-C9orf72 complex subunit)
- PDLIM3 (PDZ and LIM domain 3)
- AGO3 (argonaute RISC catalytic component 3)
- EIF2A (eukaryotic translation initiation factor 2A)
- PLIN3 (perilipin 3)
- GLTP (glycolipid transfer protein)
- NIFK (nucleolar protein interacting with the FHA domain of MKI67)
- FLVCR1 (FLVCR choline and heme transporter 1)
- SLC4A1 (solute carrier family 4 member 1 (Diego blood group))
- LZIC (leucine zipper and CTNNBIP1 domain containing)
- ZNF285 (zinc finger protein 285)
- CHST3 (carbohydrate sulfotransferase 3)
- TRIM65 (tripartite motif containing 65)
- YIPF4 (Yip1 domain family member 4)
- TMEM154 (transmembrane protein 154)
- C22orf39 (chromosome 22 open reading frame 39)
- TTC31 (tetratricopeptide repeat domain 31)
- AAK1 (AP2 associated kinase 1)
- PAN2 (poly(A) specific ribonuclease subunit PAN2)
- ARPC2 (actin related protein 2/3 complex subunit 2)
- EIF4E (eukaryotic translation initiation factor 4E)
- HACD4 (3-hydroxyacyl-CoA dehydratase 4)
- CCN6 (cellular communication network factor 6)
- SGSM1 (small G protein signaling modulator 1)
- MYO6 (myosin VI)
- POLM (DNA polymerase mu)
- PIGO (phosphatidylinositol glycan anchor biosynthesis class O)
- LRPAP1 (LDL receptor related protein associated protein 1)
- NUBPL (NUBP iron-sulfur cluster assembly factor, mitochondrial)
- HSPE1-MOB4 (HSPE1-MOB4 readthrough)

Weak evidence from HITS-CLIP, PMID 27418678 (6):
ACTC1, ATAD3C, RPL14, SPTLC2, SSTR2, ZNF446

Weak evidence from PAR-CLIP, HITS-CLIP, PMID 21572407 (1):
- NUCB1 (nucleobindin 1)

Weak evidence from PAR-CLIP, PMID 20371350 (2):
- GINM1 (glycosylated integral membrane protein 1)
- BBS10 (Bardet-Biedl syndrome 10)

Weak evidence from PAR-CLIP, PMID 22012620 (15):
VN1R1 OMD RELCH PLXNA2 CNGB1 CYP20A1 SEC14L5 CRISPLD2 RDH11 SLC25A16 DHX33 CHRNB1 PPIC ZNF704 POU5F1B

Weak evidence from PAR-CLIP, PMID 22100165 (2):
- BCL2L14 (BCL2 like 14)
- CACNG8 (calcium voltage-gated channel auxiliary subunit gamma 8)

Weak evidence from PAR-CLIP, PMID 22291592 (2):
- DUSP18 (dual specificity phosphatase 18)
- ALDOA (aldolase, fructose-bisphosphate A)

Weak evidence from PAR-CLIP, PMID 23446348 (12):
ATCAY, TRIM72, PTAFR, POLR2F, SBNO1, NAA50, SRSF10, ZNF8, FBXO17, ZNF665, ORAI2, ABRAXAS1

Weak evidence from PAR-CLIP, PMID 23592263 (3):
CCND1, IFRD1, RCSD1

Weak evidence from PAR-CLIP, PMID 24398324 (2):
CSNK1G3, PAGR1

Weak evidence from PAR-CLIP, PMID 26701625 (6):
- CHAC1 (ChaC glutathione specific gamma-glutamylcyclotransferase 1)
- ZNF461 (zinc finger protein 461)
- CGN (cingulin)
- SEPTIN4 (septin 4)
- NFS1 (NFS1 cysteine desulfurase)
- VASH1 (vasohibin 1)

Weak evidence from PAR-CLIP, PMID 27292025 (2):
RPS6KL1, MTRNR2L11
